EC 1.1.1.121: aldose 1-dehydrogenase (NAD+) (BRENDA)
Synonyms: aldohexose dehydrogenase, aldose dehydrogenase, AldT, D-aldohexose dehydrogenase, dehydrogenase, D-aldohexose, More, Ta0754, TAD
BRENDA pathways: Entner Doudoroff pathway
KEGG pathways: Galactose metabolism; Microbial metabolism in diverse environments; Pentose and glucuronate interconversions; Pentose phosphate pathway
MetaCyc pathways: D-galactose degradation II; D-xylose degradation IV; D-xylose degradation V

Green, P.N.; Gibson, D.M. Carbohydrate metabolism in some methylotrophic bacteria (1984), FEMS Microbiol. Lett., 23, 31-34.
Organisms: Methylobacterium mesophilicum, Methylobacterium organophilum, Methylobacterium organophilum XX, Pseudomonas sp., Pseudomonas sp. NCIB10602 NCIB10603
Protein: NCIB10602, NCIB10603 [Pseudomonas sp., Pseudomonas sp. NCIB10602 NCIB10603]
Natural substrates and products: D-aldose + NAD+ -> D-aldonolactone + NADH (broad substrate specificity) [Pseudomonas sp., Methylobacterium mesophilicum]
Substrates and products: D-fucose + NAD+ -> D-fucono-delta-lactone + NADH [Pseudomonas sp., Methylobacterium mesophilicum, Pseudomonas sp. NCIB10602 NCIB10603]; D-galactose + NAD+ -> D-galactono-gamma-lactone + NADH [Pseudomonas sp., Methylobacterium mesophilicum, Pseudomonas sp. NCIB10602 NCIB10603]; D-glucose + NAD+ -> D-glucono-delta-lactone + NADH + H+ [Pseudomonas sp., Methylobacterium mesophilicum, Methylobacterium organophilum, Methylobacterium organophilum XX, Pseudomonas sp. NCIB10602 NCIB10603]; D-mannose + NAD+ -> ? + NADH [Pseudomonas sp., Methylobacterium mesophilicum]; D-xylose + NAD+ -> ? + NADH [Pseudomonas sp., Methylobacterium mesophilicum]; L-arabinose + NAD+ -> ? + NADH [Pseudomonas sp., Methylobacterium mesophilicum, Pseudomonas sp. NCIB10602 NCIB10603]; broad substrate specificity [Pseudomonas sp., Methylobacterium mesophilicum, Pseudomonas sp. NCIB10602 NCIB10603]
Cofactors: NAD+ [Pseudomonas sp., Methylobacterium mesophilicum]; NADP+ [Pseudomonas sp., Methylobacterium mesophilicum]

Cline, A.L.; Hu, A.S.L. The isolation of three sugar dehydrogenases from a pseudomonad (1965), J. Biol. Chem., 240, 4488-4492.
Organisms: Pseudomonas sp., Pseudomonas sp. G6
Protein: G6 [Pseudomonas sp., Pseudomonas sp. G6]
Natural substrates and products: D-aldose + NAD+ -> D-aldonolactone + NADH [Pseudomonas sp., Pseudomonas sp. G6]
Substrates and products: D-galactose + NAD+ -> D-galactono-gamma-lactone + NADH [Pseudomonas sp., Pseudomonas sp. G6]
Cofactors: NAD+ [Pseudomonas sp.]
Temperature optimum: 23 °C (assay at) [Pseudomonas sp.]
Thermal stability: 50 °C (rapidly inactivated) [Pseudomonas sp.]
Storage: -20°C, acetone-dried cells retain full activity over a long period [Pseudomonas sp.]; 5°C, in presence of 2-mercaptoethanol 50% loss of activity after several months [Pseudomonas sp.]; frozen, stable for many months [Pseudomonas sp.]; lyophilized, stable for many months [Pseudomonas sp.]
Purification: G6 [Pseudomonas sp.]

Cline, A.L.; Hu, A.S.L. Enzymatic characterization and comparison of three sugar dehydrogenases from a pseudomonad (1965), J. Biol. Chem., 240, 4493-4497.
Organisms: Pseudomonas sp., Pseudomonas sp. G6
Protein: G6 [Pseudomonas sp., Pseudomonas sp. G6]
Natural substrates and products: D-aldose + NAD+ -> D-aldonolactone + NADH (broad substrate specificity) [Pseudomonas sp.]; D-aldose + NAD+ -> D-aldonolactone + NADH (the enzyme is coordinately regulated with EC 1.1.1.120 and EC 1.1.1.117) [Pseudomonas sp.]
Substrates and products: 2,3,4-trideoxyaldopyranose + NAD+ -> ? + NADH [Pseudomonas sp.]; 2-deoxy-D-galactose + NAD+ -> ? + NADH [Pseudomonas sp.]; 2-deoxy-D-glucose + NAD+ -> ? + NADH [Pseudomonas sp.]; 5-hydroxypentanal + NAD+ -> ? + NADH [Pseudomonas sp.]; chalcose + NAD+ -> ? + NADH (demethylated) [Pseudomonas sp.]; D-fucose + NAD+ -> D-fucono-delta-lactone + NADH [Pseudomonas sp.]; D-galactose + NAD+ -> D-galactono-gamma-lactone + NADH (beta-anomer preferred to alpha-anomer) [Pseudomonas sp.]; D-glucose + NAD+ -> D-glucono-delta-lactone + NADH + H+ (the most probable produced aldonolactones from this and the following substrates have not been isolated so far) [Pseudomonas sp.]; D-glucose + NAD+ -> D-glucono-delta-lactone + NADH + H+ (beta-anomer preferred over alpha-anomer) [Pseudomonas sp.]; D-quinovose + NAD+ -> ? + NADH [Pseudomonas sp.]; D-xylose + NAD+ -> ? + NADH [Pseudomonas sp.]; L-arabinose + NAD+ -> ? + NADH (alpha-anomer preferred to beta-anomer) [Pseudomonas sp.]; broad substrate specificity [Pseudomonas sp.]; viosamine + NAD+ -> ? + NADH (i.e. 4-amino-4,6-dideoxy-D-glucose) [Pseudomonas sp.]
Cofactors: NAD+ [Pseudomonas sp.]; NADP+ (active at concentrations above 0.02 M) [Pseudomonas sp.]
KM: 0.16 mM for NAD+ [Pseudomonas sp.]; 0.78 mM for D-galactose [Pseudomonas sp.]
pH optimum: 9.2 (Tris/acetate buffer) [Pseudomonas sp.]
pH range: 8-9.8 (about 80% of maximal activity at pH 8.0 and 9.8 in Tris/acetate buffer) [Pseudomonas sp.]
Temperature optimum: 23 °C (assay at) [Pseudomonas sp.]
Purification: G6 [Pseudomonas sp.]

Dahms, A.S.; Anderson, R.L. D-Fucose metabolism in a pseudomonad. I. Oxidation of D-fucose to D-fucono-delta-lactone by a D-aldohexose dehydrogenase (1972), J. Biol. Chem., 247, 2222-2227.
Organisms: Pseudomonas sp., Pseudomonas sp. MSU-1
Protein: MSU-1 [Pseudomonas sp., Pseudomonas sp. MSU-1]
Natural substrates and products: D-aldose + NAD+ -> D-aldonolactone + NADH (broad substrate specificity) [Pseudomonas sp.]; D-aldose + NAD+ -> D-aldonolactone + NADH (D-aldoses of pyranose ring size) [Pseudomonas sp.]
Substrates and products: 2-deoxy-D-galactose + NAD+ -> ? + NADH [Pseudomonas sp.]; 2-deoxy-D-glucose + NAD+ -> ? + NADH [Pseudomonas sp.]; D-allose + NAD+ -> ? + NADH [Pseudomonas sp.]; D-altrose + NAD+ -> ? + NADH [Pseudomonas sp.]; D-fucose + NAD+ -> D-fucono-delta-lactone + NADH (product: hydrolyzes spontaneously to D-fuconate) [Pseudomonas sp.]; D-galactose + NAD+ -> D-galactono-gamma-lactone + NADH [Pseudomonas sp.]; D-glucose + NAD+ <=> D-glucono-delta-lactone + NADH + H+ (the most probable produced aldonolactones from this and the following substrates have not been isolated so far) [Pseudomonas sp., Pseudomonas sp. MSU-1]; D-glucose + NAD+ <=> D-glucono-delta-lactone + NADH + H+ (beta-anomer preferred over alpha-anomer) [Pseudomonas sp.]; D-mannose + NAD+ -> ? + NADH [Pseudomonas sp.]; broad substrate specificity [Pseudomonas sp., Pseudomonas sp. MSU-1]; substrates are D-aldoses of pyranose ring size [Pseudomonas sp., Pseudomonas sp. MSU-1]; L-aldohexoses, ketohexoses, pentoses, trioses, polyols, di- and trisaccharides, derivatives of D-aldohexoses are no substrates [Pseudomonas sp., Pseudomonas sp. MSU-1]; NADP+ ineffective as cofactor at concentrations up to 20 mM [Pseudomonas sp., Pseudomonas sp. MSU-1]
Cofactors: NAD+ [Pseudomonas sp.]; NADP+ (active at concentrations above 0.02 M) [Pseudomonas sp.]
Inhibitors (-): Ca2+ [Pseudomonas sp.]; Co2+ [Pseudomonas sp.]; Cu2+ [Pseudomonas sp.]; Fe2+ [Pseudomonas sp.]; no inhibition by 6.7 mM EDTA or 4.0 mM NADP+ [Pseudomonas sp.]; NH4+ [Pseudomonas sp.]; Ni2+ [Pseudomonas sp.]; Zn2+ [Pseudomonas sp.]
KM: 0.08 mM for NAD+ [Pseudomonas sp.]; 0.86 mM for D-glucose [Pseudomonas sp.]; 1.6 mM for D-galactose [Pseudomonas sp.]; 1.6 mM for 2-deoxy-D-glucose [Pseudomonas sp.]; 2.4 mM for D-altrose [Pseudomonas sp.]; 4.5 mM for D-mannose [Pseudomonas sp.]; 5.8 mM for D-fucose [Pseudomonas sp.]; 6.3 mM for 2-deoxy-D-galactose [Pseudomonas sp.]; 13 mM for D-allose [Pseudomonas sp.]
Specific activity: 13.8 µmol/min/mg [Pseudomonas sp.]
Source tissue: cell culture (cells grown on various sugars, D-fucose and D-glucose are effective inducers of D-aldohexose dehydrogenase, D-galactose induces only slightly, L-arabinose is no inducer) [Pseudomonas sp.]
pH optimum: 8-8.5 (Tris/HCl buffer) [Pseudomonas sp.]; 9-10 (glycine/NaOH buffer) [Pseudomonas sp.]
pH range: 7.3-9.3 (66% of maximal activity at pH 7.2 and pH 9.3 in Tris/HCl buffer) [Pseudomonas sp.]; 8.5-10.4 (about 80% of maximal activity at pH 8.5 and 10.4 in glycine/NaOH buffer) [Pseudomonas sp.]
Temperature optimum: 25 °C (assay at) [Pseudomonas sp.]
Thermal stability: 55 °C (half-life: 40 s in sodium phosphate buffer, pH 7.0, with D-fucose, D-galactose, D-glucose or D-mannose as substrate) [Pseudomonas sp.]
Storage: -20°C, Sephadex G-200 fractions are stable for at least 6 months [Pseudomonas sp.]
Purification: MSU-1 [Pseudomonas sp.]

Cline, A.L.; Hu, A.S.L. Some physical properties of three sugar dehydrogenases from a pseudomonad (1965), J. Biol. Chem., 240, 4498-4502.
Organisms: Pseudomonas sp., Pseudomonas sp. G6
Protein: G6 [Pseudomonas sp., Pseudomonas sp. G6]
Cofactors: NAD+ [Pseudomonas sp.]
KM: 0.25 mM for NAD+ [Pseudomonas sp.]
Subunits: x * 38000, sedimentation analysis in 4.2 M guanidinium chloride, presence of subunits of unequal size might be possible [Pseudomonas sp.]
Molecular weight: 38000 Da (x * 38000, sedimentation analysis in 4.2 M guanidinium chloride, presence of subunits of unequal size might be possible) [Pseudomonas sp.]; 40000 Da (gel filtration) [Pseudomonas sp.]; 140000 Da (sedimentation analysis in EDTA/phosphate buffer) [Pseudomonas sp.]
Thermal stability: 46 °C (half-life: 1 min, biphasic inactivation curve) [Pseudomonas sp.]
Purification: G6 [Pseudomonas sp.]

Yasutake, Y.; Nishiya, Y.; Tamura, N.; Tamura, T. Structural insights into unique substrate selectivity of Thermoplasma acidophilum D-aldohexose dehydrogenase (2007), J. Mol. Biol., 367, 1034-1046.
Organisms: Thermoplasma acidophilum
Protein: gene aldT
Reaction and mechanism: D-aldose + NAD+ = D-aldonolactone + NADH + H+ (catalytic mechanism involving a conserved catalytic triad Ser-Tyr-Lys at the catalytic site, the C-terminal tail shuts the substrate-binding pocket, overview)
Natural substrates and products: D-mannose + NAD+ <=> ?
Substrates and products: D-mannose + NAD+ <=> ? (AldT is a unique enzyme that exhibits the highest dehydrogenase activity against D-mannose, the enzyme catalyzes the oxidation of several monosaccharides with a preference for NAD+ rather than NADP+ as a cofactor. Conformation of the Glu side-chain is crucial for discrimination between D-mannose and its C2 epimer D-glucose, and the conformation of the glutamate side-chain depends on the spatial arrangement of nearby hydrophobic residues that do not directly interact with the substrate, D-mannose recognition mechanism of AldT and inter-subunit interactions, overview); structural insights into substrate selectivity of AldT, overview
Cofactors: NAD+ (preference for NAD+ rather than NADP+ as a cofactor, binding site structure, overview)
Subunits: the AldT subunit forms a typical SDR fold with an unexpectedly long C-terminal tail and assembles into an intertwined tetramer, inter-subunit interactions, crystal structure, structure comparison, overview
Crystal structure: purified recombinant AldT in ligand-free form, in complex with NADH, and in complex with the substrate D-mannose, hanging drop or sitting drop vapor diffusion method, 20°C, 8 mg/ml protein and 4 mM mM beta-NADH, mixing of 0.001-0.0025 ml of reservoir solution and sample solution, and equilibration against 0.5 ml of reservoir solution, streak-seeding method, from 0.1 M sodium acetate, pH 5.0, 0.2 M ammonium sulfate, 16% w/v PEG 3350, and 15% v/v glycerol, or from 0.1 M sodium acetate, pH 5.0-5.4, 0.2 M ammonium sulfate, 14-18% PEG 3350, and 15-20% glycerol, X-ray diffraction structure determination and analysis at 2.1 A, 1.65 A, and 1.6 A resolution, respectively, modelling
Cloning: gene aldT, overexpression of His-tagged enzyme in Escherichia coli strain BL21
Purification: recombinant His-tagged enzyme from Escherichia coli strain BL21
Names used: AldT; D-aldohexose dehydrogenase; the enzyme belongs to the short-chain dehydrogenase/reductase (SDR) superfamily

Asada, Y.; Endo, S.; Inoue, Y.; Mamiya, H.; Hara, A.; Kunishima, N.; Matsunaga, T. Biochemical and structural characterization of a short-chain dehydrogenase/reductase of Thermus thermophilus HB8: a hyperthermostable aldose-1-dehydrogenase with broad substrate specificity (2009), Chem. Biol. Interact., 178, 117-126.
Organisms: Thermus thermophilus HB8
Protein: TTHA0369 (Q5SLC4)
Substrates and products: (R)-indanol + NAD+ -> ? + NADH + H+; (R)-tetralol + NAD+ -> ? + NADH + H+; (S)-(+)-1,2,3,4-tetrahydro-1-naphthol + NAD+ -> ? + NADH + H+; (S)-(+)-1-indanol + NAD+ -> ? + NADH + H+; (S)-indanol + NAD+ -> ? + NADH + H+; (S)-tetralol + NAD+ -> ? + NADH + H+; 1-acenaphthenol + NAD+ -> ? + NADH + H+; 2-cyclohexen-1-ol + NAD+ -> ? + NADH + H+; 2-deoxy-D-galactose + NAD+ -> ? + NADH + H+; 2-deoxy-D-glucose + NAD+ -> ? + NADH + H+; 4-chromanol + NAD+ -> ? + NADH + H+; 6-deoxy-D-glucose -> ? + NADH + H+; alpha-tetralone + NADH + H+ -> ? + NAD+; cellobiose + NAD+ -> ? + NADH + H+; cis-benzene dihydrodiol + NAD+ -> ? + NADH + H+; D-fucose + NAD+ -> D-fucono-delta-lactone + NADH + H+; D-galactosamine + NAD+ -> ? + NADH + H+; D-galactose + NAD+ -> D-galactono-gamma-lactone + NADH + H+; D-glucosamine + NAD+ -> ? + NADH + H+; D-glucose + NAD+ -> D-glucono-delta-lactone + NADH + H+; D-talose + NAD+ -> ? + NADH + H+; D-xylose + NAD+ -> ? + NADH + H+; glucono-delta-lactone + NADH + H+ -> ? + NAD+; isatin + NADH + H+ -> ? + NAD+; L-arabinose + NAD+ -> ? + NADH + H+; L-fucose + NAD+ -> ? + NADH + H+; lactose + NAD+ -> ? + NADH + H+; TAD possesses the catalytic triad Ser136, Tyr149, and Lys153. No activity with L-xylose, D-ribose and 2-deoxy-D-ribose. TAD does not oxidize ketoses (D-fructose and D-sorbose), sugar alcohols (D-sorbitol, galactitol, inositol, L-arabitol and xylitol), uronic acids (D-galacturonic acid and D-glucuronic acid), aldonic acids (L-gulonic acid and 2-keto-L-gulonic acid), aromatic alcohols (benzyl alcohol and catechol), aliphatic alcohols (1-nonanol, 1-decanol, 3-hydroxybutyric acid and 2,3-butanediol), and hydroxysteroids (androsterone, testosterone, 20alpha/beta-hydroxyprogesterone, cholic acid, cortisol and corticosterone). No significant activity ketones (4-nitroacetophenone, camphorquinone, 2,3-hexanedione and diacetyl) and aldehydes (4-nitrobenzaldehyde, pyridine-3-aldehyde, 1-nonanal and citral); phenyl-1,2-propanedione + NADH + H+ -> ? + NAD+
Cofactors: TAD does not exhibit dehydrogenase activity with NADP+ as the coenzyme; NAD+
Activators (+): kcat and Km values are increased by the elevation of temperature, whereas the kcat/Km values are not largely changed
Inhibitors (-): 1,10-phenanthroline (uncompetitive inhibition with respect to NAD+ and competitive inhibition with respect to D-galactose); 2,3-benzofuran (uncompetitive inhibition with respect to NAD+ and competitive inhibition with respect to D-galactose); catechol; Hexestrol (uncompetitive inhibition with respect to NAD+ and competitive inhibition with respect to D-galactose); indazole; indole (uncompetitive inhibition with respect to NAD+ and competitive inhibition with respect to D-galactose); EDTA (1 mM) and p-chloromercuriphenylsulfonate and p-chloromercuribenzoate (0.1 mM) have no effect on the activity
Ki: 0.013 mM for Hexestrol; 0.025 mM for 1,10-phenanthroline; 0.042 mM for 2,3-benzofuran; 0.48 mM for indole
IC50: 0.063 mM for Hexestrol; 0.18 mM for 1,10-phenanthroline; 0.2 mM for 2,3-benzofuran; 0.48 mM for indole; 1.2 mM for catechol; 1.9 mM for indazole
KM: 0.012 mM for isatin (pH 7.4, 50°C); 0.14 mM for 1-Acenaphthenol (pH 7.4, 50°C); 0.17 mM for (S)-tetralol (pH 7.4, 50°C); 0.25 mM for 4-chromanol (pH 7.4, 50°C); 0.65 mM for (S)-indanol (pH 7.4, 50°C); 1.3 mM for (R)-indanol (pH 7.4, 50°C); 1.9 mM for alpha-tetralone (pH 7.4, 50°C); 2 mM for phenyl-1,2-propanedione (pH 7.4, 50°C); 2-3 mM for D-galactosamine (pH 7.4, 50°C); 2.5 mM for (R)-tetralol (pH 7.4, 50°C); 3.7 mM for 2-Cyclohexen-1-ol (pH 7.4, 50°C); 5.5 mM for D-fucose (pH 7.4, 50°C); 27 mM for cis-benzene dihydrodiol (pH 7.4, 50°C); 33 mM for 2-deoxy-D-galactose (pH 7.4, 50°C); 78 mM for D-galactose (pH 7.4, 50°C); 131 mM for D-talose (pH 7.4, 50°C); 139 mM for D-glucosamine (pH 7.4, 50°C); 162 mM for L-fucose (pH 7.4, 50°C); 178 mM for 6-deoxy-D-glucose (pH 7.4, 50°C); 250 mM for cellobiose (pH 7.4, 50°C); 262 mM for L-arabinose (pH 7.4, 50°C); 300 mM for 2-deoxy-D-glucose (pH 7.4, 50°C); 580 mM for D-glucose (pH 7.4, 50°C); 781 mM for lactose (pH 7.4, 50°C); 841 mM for D-xylose (pH 7.4, 50°C)
kcat: 0.075 s-1 for (R)-tetralol (pH 7.4, 50°C); 0.1067 s-1 for L-fucose (pH 7.4, 50°C); 0.167 s-1 for (R)-indanol (pH 7.4, 50°C); 0.3117 s-1 for D-galactosamine (pH 7.4, 50°C); 0.423 s-1 for D-xylose (pH 7.4, 50°C); 0.6217 s-1 for D-glucosamine (pH 7.4, 50°C); 3.017 s-1 for D-talose (pH 7.4, 50°C); 3.5 s-1 for 2-Cyclohexen-1-ol (pH 7.4, 50°C); 3.85 s-1 for D-glucose (pH 7.4, 50°C); 3.9 s-1 for alpha-tetralone (pH 7.4, 50°C); 4.55 s-1 for L-arabinose (pH 7.4, 50°C); 5.767 s-1 for cellobiose (pH 7.4, 50°C); 6.35 s-1 for 6-deoxy-D-glucose (pH 7.4, 50°C); 6.93 s-1 for 2-deoxy-D-glucose (pH 7.4, 50°C); 7.383 s-1 for cis-benzene dihydrodiol (pH 7.4, 50°C); 8.25 s-1 for D-galactose (pH 7.4, 50°C); 8.73 s-1 for D-fucose (pH 7.4, 50°C); 9.23 s-1 for lactose (pH 7.4, 50°C); 12.8 s-1 for 2-deoxy-D-galactose (pH 7.4, 50°C); 16.83 s-1 for phenyl-1,2-propanedione (pH 7.4, 50°C); 40.3 s-1 for 4-chromanol (pH 7.4, 50°C); 138.7 s-1 for (S)-indanol (pH 7.4, 50°C); 161.7 s-1 for (S)-tetralol (pH 7.4, 50°C); 433.3 s-1 for 1-Acenaphthenol (pH 7.4, 50°C); 981.7 s-1 for isatin (pH 7.4, 50°C)
kcat/KM: 0.0005 mM-1 s-1 for D-xylose (pH 7.4, 50°C); 0.00067 mM-1 s-1 for L-fucose (pH 7.4, 50°C); 0.0045 mM-1 s-1 for D-glucosamine (pH 7.4, 50°C); 0.0067 mM-1 s-1 for D-glucose (pH 7.4, 50°C); 0.012 mM-1 s-1 for lactose (pH 7.4, 50°C); 0.014 mM-1 s-1 for D-galactosamine (pH 7.4, 50°C); 0.017 mM-1 s-1 for L-arabinose (pH 7.4, 50°C); 0.023 mM-1 s-1 for 2-deoxy-D-glucose (pH 7.4, 50°C); 0.023 mM-1 s-1 for D-talose (pH 7.4, 50°C); 0.023 mM-1 s-1 for cellobiose (pH 7.4, 50°C); 0.03 mM-1 s-1 for (R)-tetralol (pH 7.4, 50°C); 0.035 mM-1 s-1 for 6-deoxy-D-glucose (pH 7.4, 50°C); 0.11 mM-1 s-1 for D-galactose (pH 7.4, 50°C); 0.13 mM-1 s-1 for (R)-indanol (pH 7.4, 50°C); 0.27 mM-1 s-1 for cis-benzene dihydrodiol (pH 7.4, 50°C); 0.38 mM-1 s-1 for 2-deoxy-D-galactose (pH 7.4, 50°C); 0.95 mM-1 s-1 for 2-Cyclohexen-1-ol (pH 7.4, 50°C); 1.58 mM-1 s-1 for D-fucose (pH 7.4, 50°C); 61.7 mM-1 s-1 for 4-chromanol (pH 7.4, 50°C); 216.7 mM-1 s-1 for (S)-indanol (pH 7.4, 50°C); 950 mM-1 s-1 for (S)-tetralol (pH 7.4, 50°C); 3000 mM-1 s-1 for 1-Acenaphthenol (pH 7.4, 50°C)
Variants: D242N (mutation results in a large decrease in thermostability of TAD without dissociation into dimer or monomer); F141A (mutation results in decrease in thermostability of TAD without dissociation into dimer or monomer); F249A (mutation results in decrease in thermostability of TAD without dissociation into dimer or monomer)
Subunits: tetramer (4 * 27000, SDS-PAGE)
Molecular weight: 27000 Da (4 * 27000, SDS-PAGE); 100000 Da (gel filtration)
Temperature range: 80-85 °C
pH stability: 2-13
Thermal stability: 85 °C (approximately 40% of the activity is inactivated by the incubation of the enzyme solution (0.3 mg/ml in 10 mM potassium phosphate, pH 7.0) for 15 min at 95°C)
Storage: 4°C
Crystal structure: by oil-microbatch method, at 1.65 A resolution. TAD follows an ordered sequential mechanism in which the coenzyme binds first
Cloning: into vector pET-11a and overexpressed in Escherichia coli BL21 (DE3) cells
Purification: by sonication, heating at 70°C for 10 min, ion-exchange chromatography, gel filtration and ultrafiltration
Names used: TAD

Yasutake, Y.; Nishiya, Y.; Tamura, N.; Tamura, T. Crystallization and preliminary crystallographic analysis of NAD+-preferring aldohexose dehydrogenase from the thermoacidophilic archaeon Thermoplasma acidophilum (2006), Acta Crystallogr. Sect. F, 62, 586-589.
Organisms: Thermoplasma acidophilum
Protein: Ta0754 (Q9HK51)
Crystal structure: hanging-drop vapour-diffusion technique at 20°C under several acidic conditions with polyethylene glycol and ammonium sulfate as precipitants. Optimization of the initial crystallizations conditions yields single crystals in solution containing 0.1 M sodium acetate pH 4.6, 18%(w/v) PEG 4000, 0.2 M ammonium sulfate and 15%(v/v) glycerol. An X-ray diffraction data set is collected to a resolution of 2.8 A
Names used: aldohexose dehydrogenase; Ta0754

Nishiya, Y.; Tamura, N.; Tamura, T. Analysis of bacterial glucose dehydrogenase homologs from thermoacidophilic archaeon Thermoplasma acidophilum: finding and characterization of aldohexose dehydrogenase (2004), Biosci. Biotechnol. Biochem., 68, 2451-2456.
Organisms: Thermoplasma acidophilum
Protein: Ta0754 (Q9HK51)
Substrates and products: 2-deoxy-D-glucose + NAD+ -> 2-deoxy-D-glucono-1,5-lactone + NADH + H+ (relative activity with 2-deoxy-D-glucose and NADP+ is less than 5% compared to the activity with 2-deoxy-D-glucose and NAD+); 2-deoxy-D-glucose + NADP+ -> 2-deoxy-D-glucono-1,5-lactone + NADPH + H+ (relative activity with 2-deoxy-D-glucose and NADP+ is less than 5% compared to the activity with 2-deoxy-D-glucose and NAD+); D-glucose + NAD+ -> D-glucono-1,5-lactone + NADH + H+ (activity is 23% compared to the activity with D-mannose and NAD+. No activity with beta-D-glucose + NADP+); D-mannose + NAD+ -> D-mannono-1,5-lactone + NADH (relative activity with D-mannose and NADP+ is 7% compared to the activity with D-mannose and NAD+); D-mannose + NADP+ -> D-mannono-1,5-lactone + NADPH (relative activity with D-mannose and NADP+ is 7% compared to the activity with D-mannose and NAD+); D-xylose + NAD+ -> D-xylono-1,5-lactone + NADH + H+ (relative activity with D-xylose and NADP+ is less than 5% compared to the activity with D-xylose and NAD+); D-xylose + NADP+ -> D-xylono-1,5-lactone + NADPH + H+ (relative activity with D-xylose and NADP+ is less than 5% compared to the activity with D-xylose and NAD+)
Cofactors: NAD+ (relative activity with D-mannose and NADP+ is 7% compared to the activity with D-mannose and NAD+. Relative activity with 2-deoxy-D-glucose and NADP+ is less than 5% compared to the activity with 2-deoxy-D-glucose and NAD+); NADP+ (relative activity with D-mannose and NADP+ is 7% compared to the activity with D-mannose and NAD+. Relative activity with 2-deoxy-D-glucose and NADP+ is less than 5% compared to the activity with 2-deoxy-D-glucose and NAD+)
Inhibitors (-): Ag+; Cu2+; Hg2+; Ni2+
KM: 24.3 mM for 2-deoxy-D-glucose (pH 8.0, 37°C); 25 mM for D-mannose (pH 8.0, 37°C); 208 mM for D-glucose (pH 8.0, 37°C)
Specific activity: 4.5 µmol/min/mg (pH 8.0, 37°C, substrates: D-glucose + NAD+); 15 µmol/min/mg (pH 8.0, 37°C, substrates: D-xylose + NAD+); 24 µmol/min/mg (pH 8.0, 37°C, substrates: 2-deoxy-D-glucose + NAD+); 31 µmol/min/mg (pH 8.0, 37°C, substrates: D-mannose + NAD+)
Subunits: x * 30000, SDS-PAGE
Molecular weight: 30000 Da (x * 30000, SDS-PAGE); 85000 Da (gel filtration)
pH optimum: 8 (assay at); 10
Temperature optimum: 37 °C (assay at); 70 °C
pI: 5.2 (isoelectric focusing)
pH stability: 7-11 (25°C, 16 h, no loss of activity)
Thermal stability: 60 °C (stable up to, pH 7.5, 15 min)
Names used: aldohexose dehydrogenase; Ta0754

Asada, Y.; Endo, S.; Inoue, Y.; Mamiya, H.; Hara, A.; Kunishima, N.; Matsunaga, T. Biochemical and structural characterization of a short-chain dehydrogenase/reductase of Thermus thermophilus HB8. A hyperthermostable aldose-1-dehydrogenase with broad substrate specificity (2009), Chem. Biol. Interact., 178, 117-126 .
Organisms: Thermus thermophilus
Protein: TTHA0369 (Q5SLC4)
Substrates and products: (R)-indanol + NAD+ -> 2,3-dihydro-1H-inden-1-one + NADH + H+; (R)-tetralol + NAD+ -> 3,4-dihydronaphthalen-2(1H)-one + NADH + H+; (S)-indanol + NAD+ -> 2,3-dihydro-1H-inden-1-one + NADH + H+; (S)-tetralol + NAD+ -> 3,4-dihydronaphthalen-2(1H)-one + NADH + H+; 1-acenaphthenol + NAD+ -> ? + NADH + H+; 2-cyclohexen-1-ol + NAD+ -> 2-cyclohexen-1-one + NADH + H+; 2-deoxy-D-galactose + NAD+ -> 2-deoxy-D-galactono-delta-lactone + NADH + H+; 2-deoxy-D-glucose + NAD+ -> 2-deoxy-D-glucono-delta-lactone + NADH + H+; 4-chromanol + NAD+ -> 2,3-dihydro-4H-chromen-4-one + NADH + H+; 6-deoxy-D-glucose + NAD+ -> 6-deoxy-D-glucono-delta-lactone + NADH + H+; cellobiose + NAD+ -> ? + NADH + H+; cis-benzene dihydrodiol + NAD+ -> ? + NADH + H+; D-fucose + NAD+ -> D-fucono-delta-lactone + NADH + H+; D-galactosamine + NAD+ -> D-galactosamino-delta-lactone + NADH + H+; D-galactose + NAD+ -> D-galactono-delta-lactone + NADH + H+; D-glucosamine + NAD+ -> D-glucosamino-delta-lactone + NADH + H+; D-glucose + NAD+ -> D-glucono-delta-lactone + NADH + H+; D-talose + NAD+ -> ? + NADH + H+; D-xylose + NAD+ -> D-xylono-delta-lactone + NADH + H+; L-arabinose + NAD+ -> ? + NADH + H+; L-fucose + NAD+ -> ? + NADH + H+; lactose + NAD+ -> ? + NADH + H+
Cofactors: NAD+
Inhibitors (-): 1,10-phenanthroline (competitive inhibition); 2,3-benzofuran (competitive inhibition); Hexestrol (competitive inhibition); indole (competitive inhibition)
KM: 0.14 mM for 1-Acenaphthenol (pH 7.4, 50°C); 0.17 mM for (S)-tetralol (pH 7.4, 50°C); 0.25 mM for 4-chromanol (pH 7.4, 50°C); 0.65 mM for (S)-indanol (pH 7.4, 50°C); 1.3 mM for (R)-indanol (pH 7.4, 50°C); 2-3 mM for D-galactosamine (pH 7.4, 50°C); 2.5 mM for (R)-tetralol (pH 7.4, 50°C); 3.7 mM for 2-Cyclohexen-1-ol (pH 7.4, 50°C); 5.5 mM for D-fucose (pH 7.4, 50°C); 27 mM for cis-benzene dihydrodiol (pH 7.4, 50°C); 33 mM for 2-deoxy-D-galactose (pH 7.4, 50°C); 78 mM for D-galactose (pH 7.4, 50°C); 131 mM for D-talose (pH 7.4, 50°C); 139 mM for D-glucosamine (pH 7.4, 50°C); 162 mM for L-fucose (pH 7.4, 50°C); 178 mM for 6-deoxy-D-glucose (pH 7.4, 50°C); 250 mM for cellobiose (pH 7.4, 50°C); 262 mM for L-arabinose (pH 7.4, 50°C); 300 mM for 2-deoxy-D-glucose (pH 7.4, 50°C); 580 mM for D-glucose (pH 7.4, 50°C); 781 mM for lactose (pH 7.4, 50°C); 841 mM for D-xylose (pH 7.4, 50°C)
kcat: 0.075 s-1 for (R)-tetralol (pH 7.4, 50°C); 0.11 s-1 for L-fucose (pH 7.4, 50°C); 0.17 s-1 for (R)-indanol (pH 7.4, 50°C); 0.31 s-1 for D-galactosamine (pH 7.4, 50°C); 0.42 s-1 for D-xylose (pH 7.4, 50°C); 0.62 s-1 for D-glucosamine (pH 7.4, 50°C); 3 s-1 for D-talose (pH 7.4, 50°C); 3.5 s-1 for 2-Cyclohexen-1-ol (pH 7.4, 50°C); 3.85 s-1 for D-glucose (pH 7.4, 50°C); 4.55 s-1 for L-arabinose (pH 7.4, 50°C); 5.77 s-1 for cellobiose (pH 7.4, 50°C); 6.35 s-1 for 6-deoxy-D-glucose (pH 7.4, 50°C); 6.9 s-1 for 2-deoxy-D-glucose (pH 7.4, 50°C); 7.4 s-1 for cis-benzene dihydrodiol (pH 7.4, 50°C); 8.25 s-1 for D-galactose (pH 7.4, 50°C); 8.7 s-1 for D-fucose (pH 7.4, 50°C); 9.23 s-1 for lactose (pH 7.4, 50°C); 12.8 s-1 for 2-deoxy-D-galactose (pH 7.4, 50°C); 40.3 s-1 for 4-chromanol (pH 7.4, 50°C); 138.7 s-1 for (S)-indanol (pH 7.4, 50°C); 161.7 s-1 for (S)-tetralol (pH 7.4, 50°C); 4333 s-1 for 1-Acenaphthenol (pH 7.4, 50°C)
kcat/KM: 0.0005 mM-1 s-1 for D-xylose (pH 7.4, 50°C); 0.00067 mM-1 s-1 for L-fucose (pH 7.4, 50°C); 0.0045 mM-1 s-1 for D-glucosamine (pH 7.4, 50°C); 0.0067 mM-1 s-1 for D-glucose (pH 7.4, 50°C); 0.012 mM-1 s-1 for lactose (pH 7.4, 50°C); 0.014 mM-1 s-1 for D-galactosamine (pH 7.4, 50°C); 0.017 mM-1 s-1 for L-arabinose (pH 7.4, 50°C); 0.023 mM-1 s-1 for cellobiose (pH 7.4, 50°C); 0.023 mM-1 s-1 for 2-deoxy-D-glucose (pH 7.4, 50°C); 0.023 mM-1 s-1 for D-talose (pH 7.4, 50°C); 0.03 mM-1 s-1 for (R)-tetralol (pH 7.4, 50°C); 0.035 mM-1 s-1 for 6-deoxy-D-glucose (pH 7.4, 50°C); 0.11 mM-1 s-1 for D-galactose (pH 7.4, 50°C); 0.13 mM-1 s-1 for (R)-indanol (pH 7.4, 50°C); 0.27 mM-1 s-1 for cis-benzene dihydrodiol (pH 7.4, 50°C); 0.38 mM-1 s-1 for 2-deoxy-D-galactose (pH 7.4, 50°C); 0.95 mM-1 s-1 for 2-Cyclohexen-1-ol (pH 7.4, 50°C); 1.58 mM-1 s-1 for D-fucose (pH 7.4, 50°C); 61.7 mM-1 s-1 for 4-chromanol (pH 7.4, 50°C); 216.7 mM-1 s-1 for (S)-indanol (pH 7.4, 50°C); 950 mM-1 s-1 for (S)-tetralol (pH 7.4, 50°C); 3000 mM-1 s-1 for 1-Acenaphthenol (pH 7.4, 50°C)
Variants: D242N (mutation results in a large decrease in thermostability without dissociation into dimer or monomer); F141A (mutation results in decrease in thermostability without dissociation into dimer or monomer); F249A (mutation results in decrease in thermostability without dissociation into dimer or monomer)
Subunits: tetramer (4 * 27000, SDS-PAGE)
Molecular weight: 10000 Da (gel filtration)
pH stability: 2-13 (50°C, 30 min, stable)
Thermal stability: 80 °C (mutant enzyme D242N loses about 20% of activity); 85 °C (15 min, wild-type enzyme is stable, mutant enzyme F141A loses about 5% of activity, mutant enzyme F249A loses about 10% of activity, mutant enzyme D242N loses 60% of activity); 90 °C (15 min, wild-type enzyme loses about 10% of its activity, mutant enzyme F141A loses about 25% of activity, mutant enzyme F249A loses about 25% of activity, mutant enzyme D242N completely loses activity); 95 °C (15 min, wild-type enzyme loses about 40% of its activity, mutant enzyme F141A loses about 50% of activity, mutant enzyme F249A loses about 70% of activity, mutant enzyme D242N completely loses activity)
Crystal structure: oil-microbatch method, crystal structure of the enzyme-NAD+ binary complex at 1.65 A resolution. The structure provides evidence for the strict coenzyme specificity and broad substrate specificity of the enzyme
Cloning: overexpression in Escherichia coli
Names used: aldose-1-dehydrogenase; TTHA0369